Organism: Acidithiobacillus ferrooxidans (strain ATCC 53993 / BNL-5-31) (Leptospirillum ferrooxidans (ATCC 53993))

Member: Fructose-1,6-bisphosphatase class 1, gene fbp (Lferr_0368), UniProt B5ELA6, EC 3.1.3.11
  beta-D-fructose 1,6-bisphosphate + H2O = beta-D-fructose 6-phosphate + phosphate [RHEA:11064]
  Cofactors: Mg(2+)
  Location: Cytoplasm
  Evidence for the pathway: by sequence model

Pathway: gluconeogenesis (carbohydrate biosynthesis) in Acidithiobacillus ferrooxidans (strain ATCC 53993 / BNL-5-31) (Leptospirillum ferrooxidans (ATCC 53993)).
